Thermodynamics of the reactions of urate oxidase and catalase (EC 1.7.3.3&1.11.1.6), NIST TECRDB

urate(aq) + 1/2 O2(aq) + 2 H2O(l) = allantoin(aq) + carbon dioxide(aq)
  Rehak N.N.; Janes G.; Young D.S.; Clin. Chem. (Winston-Salem N.C.); 23 195 (1977). Method: calorimetry. Buffer: Tris (0.02 mol dm-3) + HCl.
  - T 303.15 K, pH 9, rating B